FUM transport in Acinetobacter baumannii AYE
Subsystem of Curated model of A. baumannii AYE (BioModels MODEL2406250007), a genome-scale metabolic model of Acinetobacter baumannii AYE. It holds 3 reactions and 3 genes.

1. Succinate:fumarate antiporter
   Fumarate [extracellular space] + Succinate [cytosol] → Fumarate [cytosol] + Succinate [extracellular space]
   Rhea 29326, 29324; MetaNetX MNXR104633

2. Fumarate reversible transport via symport
   Fumarate [extracellular space] + H+ [extracellular space] → Fumarate [cytosol] + H+ [cytosol]
   Genes: ABAYE_RS14255
   MetaNetX MNXR99713

3. Fumarate transport via proton symport (2 H)
   Fumarate [extracellular space] + 2 H+ [extracellular space] → Fumarate [cytosol] + 2 H+ [cytosol]
   Genes: ABAYE_RS07220 or ABAYE_RS06450
   Rhea 29332, 29334; MetaNetX MNXR99711